RHEA:60200: [histone H3]-trimethyl-L-lysine(9) demethylase

Enzyme classification: EC 1.14.11.66, [histone H3]-trimethyl-L-lysine(9) demethylase
Equation: N(6),N(6),N(6)-trimethyl-L-lysyl(9)-[histone H3] + 2 2-oxoglutarate + 2 O2 = N(6)-methyl-L-lysyl(9)-[histone H3] + 2 formaldehyde + 2 succinate + 2 CO2
Left side:
- N(6),N(6),N(6)-trimethyl-L-lysyl(9)-[histone H3]: GENERIC:15538; reactive part N(6),N(6),N(6)-trimethyl-L-lysine residue (CHEBI:61961, position 9)
- 2 x 2-oxoglutarate [2-oxoglutarate(2−)]: CHEBI:16810; formula C5H4O5, charge -2; SMILES O=C([O-])CCC(=O)C(=O)[O-]
- 2 x O2 [dioxygen]: CHEBI:15379; formula O2, charge 0; SMILES O=O
Right side:
- N(6)-methyl-L-lysyl(9)-[histone H3]: GENERIC:15542; reactive part N(6)-methyl-L-lysine residue (CHEBI:61929, position 9)
- 2 x formaldehyde: CHEBI:16842; formula CH2O, charge 0; SMILES C=O
- 2 x succinate [succinate(2−)]: CHEBI:30031; formula C4H4O4, charge -2; SMILES O=C([O-])CCC(=O)[O-]
- 2 x CO2 [carbon dioxide]: CHEBI:16526; formula CO2, charge 0; SMILES O=C=O
Reaction SMILES (left to right): *N[C@@H](CCCC[N+](C)(C)C)C(*)=O.O=C([O-])CCC(=O)C(=O)[O-].O=C([O-])CCC(=O)C(=O)[O-].O=O.O=O>>*N[C@@H](CCCC[NH2+]C)C(*)=O.[H]C([H])=O.[H]C([H])=O.O=C([O-])CCC(=O)[O-].O=C([O-])CCC(=O)[O-].O=C=O.O=C=O
Status: approved, chemically balanced.
Gene Ontology function: GO:0140684 histone H3K9me2/H3K9me3 demethylase activity
Cross-references: MetaCyc RXN-20642
Comment: Multi-step reaction: RHEA:60204 and RHEA:60192

Enzymes curated in Swiss-Prot (16 proteins, 7 organisms):
- Homo sapiens (Human): KDM4F, Probable lysine-specific demethylase 4F (A0A1W2PPD8; by similarity); KDM4E, Lysine-specific demethylase 4E (B2RXH2; curator inference; PMID:21914792); KDM4A, Lysine-specific demethylase 4A (O75164; experimental; PMID:16603238); KDM4B, Lysine-specific demethylase 4B (O94953; experimental; PMID:16603238); KDM4D, Lysine-specific demethylase 4D (Q6B0I6; experimental; PMID:16603238); KDM4C, Lysine-specific demethylase 4C (Q9H3R0; experimental; PMID:16603238)
- Oryza sativa subsp. japonica (Rice): JMJ706, Lysine-specific demethylase JMJ706 (Q336N8; physiological direction left-to-right; experimental; PMID:18765808)
- Caenorhabditis elegans: jmjd-2, Lysine-specific demethylase 4 (Q9U297; curator inference; PMID:16603238)
- Drosophila melanogaster (Fruit fly): Kdm4A, Probable lysine-specific demethylase 4A (Q9V333; by similarity); Kdm4B, Probable lysine-specific demethylase 4B (Q9V6L0; by similarity)
- Mus musculus (Mouse): Kdm4d, Lysine-specific demethylase 4D (Q3U2K5; by similarity); Kdm4a, Lysine-specific demethylase 4A (Q8BW72; curator inference; PMID:42162436); Kdm4c, Lysine-specific demethylase 4C (Q8VCD7; curator inference; PMID:42162436); Kdm4b, Lysine-specific demethylase 4B (Q91VY5; curator inference; PMID:42162436)
- Pongo abelii (Sumatran orangutan) (Pongo pygmaeus abelii): KDM4A, Lysine-specific demethylase 4A (Q5RD88; by similarity)
- Rattus norvegicus (Rat): Kdm4d, Lysine-specific demethylase 4D (A1A5Q5; by similarity)

Literature: PMID:16732292, PMID:16732293, PMID:18765808, PMID:16738407, PMID:16603238
